Pericycle, root
Oryza sativa, GreenCells

Tissue: root

Markers from single-cell data (lncRNA) (54):
- XLOC_000875
- XLOC_000829
- OSAT_LNC001918
- OSAT_LNC001335
- OSAT_LNC001451
- XLOC_002109
- XLOC_001358
- OSAT_LNC001862
- XLOC_000843
- XLOC_001043
- XLOC_001057
- LOC_Os12r26473
- XLOC_001851
- XLOC_001002
- XLOC_000083
- LOC_Os01r41043
- OSAT_LNC000625
- OSAT_LNC000524
- OSAT_LNC001491
- OSAT_LNC000991
- OSAT_LNC001556
- OSAT_LNC001868
- OSAT_LNC000367
- OSAT_LNC001342
- OSAT_LNC000579
- OSAT_LNC001516
- XLOC_001309
- OSAT_LNC000566
- OSAT_LNC000262
- OSAT_LNC000345
- OSAT_LNC001135
- LOC_Os04r24515
- OSAT_LNC001812
- OSAT_LNC001465
- OSAT_LNC001419
- OSAT_LNC000863
- OSAT_LNC001378
- OSAT_LNC001591
- OSAT_LNC000898
- OSAT_LNC001816
- OSAT_LNC001434
- OSAT_LNC001919
- OSAT_LNC000455
- OSAT_LNC000862
- OSAT_LNC001475
- XLOC_000818
- OSAT_LNC001731
- OSAT_LNC001271
- OSAT_LNC001233
- OSAT_LNC001578
- OSAT_LNC000157
- OSAT_LNC000162
- OSAT_LNC000870
- OSAT_LNC000124
